iRC1080: Methionine metabolism;Urea cycle and metabolism of amino groups
Organism: Chlamydomonas reinhardtii
4 reactions and 3 genes.

reaction | equation | compartment | EC | gene rule | PMID
Adenosylmethionine decarboxylase | S-Adenosyl-L-methionine + H+ => S-Adenosylmethioninamine + CO2 | cytosol | 4.1.1.50 | CRv4_Au5_s3_g11259_t1 | -
Spermidine synthase | S-Adenosylmethioninamine + Putrescine => 5-Methylthioadenosine + H+ + Spermidine | cytosol | 2.5.1.16 | CRv4_Au5_s12_g4232_t1 | -
Methylthioadenosine nucleosidase | 5-Methylthioadenosine + H2O => 5-Methylthio-D-ribose + Adenine | cytosol | 3.2.2.9, 3.2.2.16 | CRv4_Au5_s3_g10405_t1 | -
S-adenosylmethioninamine:putrescine 3-aminopropyltransferase, mitochondria | S-Adenosylmethioninamine + Putrescine => 5-Methylthioadenosine + H+ + Spermidine | mitochondria | 2.5.1.16 | CRv4_Au5_s12_g4232_t1 | -

Genes: CRv4_Au5_s3_g11259_t1, CRv4_Au5_s12_g4232_t1, CRv4_Au5_s3_g10405_t1